Caption: Thiol-redox signaling and apoptotic signaling cascades. Studies on postmortem brain tissue of PD patients have reported the presence of apoptotic markers in the substantia nigra supporting a role for apoptosis (programmed cell death) in neuronal cell loss. Accordingly, activation of caspases and pro-apoptotic members of the B-cell lymphoma 2 (Bcl-2) family of proteins was reported in the substantia nigra of PD patient autopsies, suggesting a role for the mitochondrial pathway of apoptosis in neuronal cell death. Oxidative stress and alterations in GSH/GSSG balance are known to regulate the apoptotic machinery. However, very little is known about the mechanisms by which thiol-redox signaling regulates the progression of apoptosis in PD. Mitochondrial dysfunction in PD conveys the formation of RS, leading to the activation of the intrinsic pathway (). Activation of the mitochondrial pathway mediates the release of cytochrome C (Cyt C) that is regulated by the Bcl-2 protein family. The BH3-only members derepress Bcl-2 associated X protein (Bax) and Bcl-2 homologous antagonist/killer (Bak) by direct inhibition of the antiapoptotic Bcl-2 proteins to promote apoptosis. Bax and Bak induce the permeabilization of the outer mitochondrial membrane and the release of Cyt C, leading to the recruitment of apoptotic protease activating factor 1 (Apaf1) into an apoptosome and activation of caspase-9. Initiator caspases further activate/cleave executioner caspases (3, 6, and 7), which mediate cell demise (). Proteins of the inhibitor of apoptosis family, including X-linked inhibitor of apoptosis protein (XIAP), inhibit executioner caspases through the occupation of their active site. In addition, XIAP can prevent caspase 9 dimerization that is required for its activation. XIAP-SNO is found in PD brains, and this oxidative modification impairs its ability to inhibit caspase activation (). Apoptosis signal-regulating kinase-1 (ASK-1) is a member of the mitogen-activated protein kinase (MAPK) kinase family that activates c-Jun N-terminal kinase (JNK) and the p38 MAPK family members involved in apoptosis (). TRX1 associates with the N-terminal portion of ASK-1 inhibiting its kinase activity. When oxidation of TRX1 cysteine residues occurs, the TRX1-ASK-1 complex dissociates leading to the phosphorylation and activation of ASK-1, which mediates the expression of pro-apoptotic genes ().
Paper: Thiol-Redox Signaling, Dopaminergic Cell Death, and Parkinson's Disease. Aracely Garcia-Garcia, et al. Antioxid Redox Signal. 2012 Dec 15;17(12):1764-1784. PMC3474187, F4
Pathway figure: Thiol-redox signaling and apoptotic signaling cascades
